Pathway: isopentenyl diphosphate biosynthesis via DXP pathway
Organism: Synechococcus sp. (strain WH7803)

Class: Isoprenoid biosynthesis

Sub-pathway: isopentenyl diphosphate from 1-deoxy-D-xylulose 5-phosphate
Step 2 of 6: 2-C-methyl-D-erythritol 4-phosphate cytidylyltransferase, gene ispD (SynWH7803_1858), UniProt A5GMW9, EC 2.7.7.60
  2-C-methyl-D-erythritol 4-phosphate + CTP + H(+) = 4-CDP-2-C-methyl-D-erythritol + diphosphate [RHEA:13429]
  Function: Catalyzes the formation of 4-diphosphocytidyl-2-C-methyl-D-erythritol from CTP and 2-C-methyl-D-erythritol 4-phosphate (MEP).
  Evidence for the pathway: by sequence model
Step 3 of 6: 4-diphosphocytidyl-2-C-methyl-D-erythritol kinase, gene ispE (SynWH7803_1365), UniProt A5GLH6, EC 2.7.1.148
  4-CDP-2-C-methyl-D-erythritol + ATP = 4-CDP-2-C-methyl-D-erythritol 2-phosphate + ADP + H(+) [RHEA:18437]
  Function: Catalyzes the phosphorylation of the position 2 hydroxy group of 4-diphosphocytidyl-2C-methyl-D-erythritol.
  Evidence for the pathway: by sequence model
Step 6 of 6: 4-hydroxy-3-methylbut-2-enyl diphosphate reductase, gene ispH (SynWH7803_0296), UniProt A5GIF7, EC 1.17.7.4
  isopentenyl diphosphate + 2 oxidized [2Fe-2S]-[ferredoxin] + H2O = (2E)-4-hydroxy-3-methylbut-2-enyl diphosphate + 2 reduced [2Fe-2S]-[ferredoxin] + 2 H(+) [RHEA:24488]
  dimethylallyl diphosphate + 2 oxidized [2Fe-2S]-[ferredoxin] + H2O = (2E)-4-hydroxy-3-methylbut-2-enyl diphosphate + 2 reduced [2Fe-2S]-[ferredoxin] + 2 H(+) [RHEA:24825]
  Cofactors: [4Fe-4S] cluster
  Evidence for the pathway: by sequence model
